# hsa-miR-626

Organism: Mus musculus
Source: miRTarBase
Content: experimentally tested microRNA to target interactions; genes are those of the organism named

Weak evidence from HITS-CLIP聽, PMID 24038734 (1):
- Hrk (harakiri, BCL2 interacting protein (contains only BH3 domain))
